Relations of Homo sapiens superoxide in HumanCyc, through Pathway Commons
Pathway Commons derived these pairs by rule from the database's reactions. Any PMIDs belong to those reactions, and may not test the pair.

superoxide is produced from iron(2+); organic molecule.
superoxide is used to produce peroxynitrite [PMID 7762673, 8396550, 8908362, 10906340, 11373284, 12446202 and 3 more].
superoxide reacts with nitric oxide [PMID 7762673, 8396550, 8908362, 10906340, 11373284, 12446202 and 3 more].